Tretinoin (part 7 of 15)
Homo sapiens, Comparative Toxicogenomics Database, MeSH D014212

- [Tretinoin co-treated with Arsenic Trioxide] results in increased expression of GLUL mRNA (PMID 15894607)
- [sodium arsenite co-treated with Tretinoin] results in increased expression of GNAI1 protein (PMID 39571964)
- [sodium arsenite co-treated with Tretinoin] results in decreased expression of GNG8 protein (PMID 39571964)
- [Tretinoin co-treated with Phenylbutyrates co-treated with 1-hydroxy-2-oxo-3,3-bis(2-aminoethyl)-1-triazene] results in decreased expression of GNL3 protein (PMID 23284745)
- [sodium arsenite co-treated with Tretinoin] results in increased expression of GOLPH3L protein (PMID 39571964)
- [sodium arsenite co-treated with Tretinoin] results in increased expression of GPNMB protein (PMID 39571964)
- [Tretinoin co-treated with Ascorbic Acid] results in increased expression of GPX2 mRNA (PMID 16443354)
- alpha-pyrrolidinononanophenone analog inhibits the reaction [Tretinoin results in increased expression of GPX4 protein] (PMID 38040126)
- Thiophenes analog promotes the reaction [Tretinoin results in decreased expression of GRB10 mRNA] (PMID 16140955)
- [SN50 peptide affects the localization of [RELA protein binds to NFKB1 protein]] inhibits the reaction [Tretinoin results in increased expression of GRIN1 protein] (PMID 18280257)
- nickel chloride promotes the reaction [Tretinoin results in increased phosphorylation of GSK3B protein] (PMID 25614230)
- Thiophenes analog promotes the reaction [Tretinoin results in increased expression of GSTP1 mRNA] (PMID 16140955)
- [sodium arsenite co-treated with Tretinoin] results in decreased expression of GTF3C2 protein (PMID 39571964)
- [sodium arsenite co-treated with Tretinoin] results in decreased expression of GTPBP10 protein (PMID 39571964)
- [Tretinoin co-treated with Arsenic Trioxide] results in decreased expression of H1-2 mRNA (PMID 15894607)
- [sodium arsenite co-treated with Tretinoin] results in increased expression of H1-4 protein (PMID 39571964)
- [Tretinoin co-treated with Arsenic Trioxide] results in decreased expression of H2AC17 mRNA (PMID 15894607)
- [alpha-pyrrolidinononanophenone analog co-treated with Tretinoin] results in increased expression of H2AX protein (PMID 38040126)
- [Decitabine co-treated with trichostatin A co-treated with Tretinoin] affects the methylation of H3-4 protein (PMID 15959780)
- [Decitabine co-treated with trichostatin A co-treated with Tretinoin] affects the reaction [H3-4 protein modified form binds to RARB promoter] (PMID 15959780)
- Tretinoin promotes the reaction [H4C16 protein modified form binds to RARB gene] (PMID 17079450)
- Tretinoin promotes the reaction [H4C16 protein modified form binds to RBP1 gene] (PMID 17079450)
- Tretinoin promotes the reaction [MED1 protein binds to HAS2 promoter] (PMID 17307735)
- Tretinoin promotes the reaction [NCOA3 protein binds to HAS2 promoter] (PMID 17307735)
- Tretinoin promotes the reaction [SP1 protein binds to HAS2 promoter] (PMID 17307735)
- [sodium arsenite co-treated with Tretinoin] results in decreased expression of HBB protein (PMID 39571964)
- [Tretinoin co-treated with Phenylbutyrates co-treated with 1-hydroxy-2-oxo-3,3-bis(2-aminoethyl)-1-triazene] results in increased expression of HCN4 protein (PMID 23284745)
- Thiophenes analog promotes the reaction [Tretinoin results in increased expression of HDAC1 mRNA] (PMID 16140955)
- Tretinoin inhibits the reaction [4-(5-benzo(1,3)dioxol-5-yl-4-pyridin-2-yl-1H-imidazol-2-yl)benzamide promotes the reaction [Chir 99021 results in increased expression of HES7 mRNA]] (PMID 31711903)
- Tretinoin inhibits the reaction [HGF protein results in increased expression of MET protein] (PMID 9932610)
- Tretinoin results in increased expression of and affects the localization of HHEX protein (PMID 16854221)
- HIF1A protein affects the susceptibility to Tretinoin (PMID 19285840)
- [nickel chloride co-treated with Tretinoin] results in increased expression of HIF1A protein (PMID 25614230)
- [sodium arsenite co-treated with Tretinoin] results in increased expression of HIST2H2AB protein (PMID 39571964)
- [sodium arsenite co-treated with Tretinoin] results in increased expression of HIST2H2BF protein (PMID 39571964)
- [Tretinoin co-treated with Ascorbic Acid] results in increased expression of HK1 mRNA (PMID 16443354)
- [IFNG protein co-treated with Tretinoin] affects the expression of HLA-DRA protein (PMID 16947022)
- [sodium arsenite co-treated with Tretinoin] results in increased expression of HMGA1 protein (PMID 39571964)
- [sodium arsenite co-treated with Tretinoin] results in decreased expression of HMGCS1 protein (PMID 39571964)
- alpha-pyrrolidinononanophenone analog inhibits the reaction [Tretinoin results in increased expression of HMOX1 mRNA] (PMID 38040126)
- alpha-pyrrolidinononanophenone analog inhibits the reaction [Tretinoin results in increased expression of HMOX1 protein] (PMID 38040126)
- RARA gene mutant form inhibits the reaction [Tretinoin inhibits the reaction [Arsenic Trioxide results in increased expression of HMOX1 protein]] (PMID 25003661)
- [sodium arsenite co-treated with Tretinoin] results in increased expression of HMOX1 protein (PMID 39571964)
- Tretinoin inhibits the reaction [Arsenic Trioxide results in increased expression of HMOX1 protein] (PMID 25003661)
- Tretinoin inhibits the reaction [sodium arsenite results in increased expression of HMOX1 mRNA] (PMID 30309986)
- Tretinoin inhibits the reaction [sodium arsenite results in increased expression of HMOX1 protein] (PMID 30309986)
- [Tretinoin co-treated with Zoledronic Acid] results in increased expression of HMOX2 protein (PMID 20349282)
- [sodium arsenite co-treated with Tretinoin] results in increased expression of HNRNPA1 protein (PMID 39571964)
- [Tretinoin co-treated with Tamoxifen] results in decreased expression of HNRNPAB protein (PMID 17098229)
- [sodium arsenite co-treated with Tretinoin] results in increased expression of HNRNPC protein (PMID 39571964)
- [sodium arsenite co-treated with Tretinoin] results in increased expression of HNRNPD protein (PMID 39571964)
- [sodium arsenite co-treated with Tretinoin] results in increased expression of HNRNPDL protein (PMID 39571964)
- [Tretinoin co-treated with Tamoxifen] results in increased expression of HNRNPH1 protein (PMID 17098229)
- [Tretinoin co-treated with Tamoxifen] results in increased expression of HNRNPH2 protein (PMID 17098229)
- [Tretinoin co-treated with Tamoxifen] results in decreased expression of HNRNPH3 protein (PMID 17098229)
- Tretinoin affects the reaction [4-(5-benzo(1,3)dioxol-5-yl-4-pyridin-2-yl-1H-imidazol-2-yl)benzamide affects the reaction [Chir 99021 results in increased expression of HOXB5 mRNA]] (PMID 31711903)
- [Tretinoin co-treated with Arsenic Trioxide] results in increased expression of HPCAL1 mRNA (PMID 15894607)
- [Tretinoin co-treated with Arsenic Trioxide] results in decreased expression of HSDL1 mRNA (PMID 15894607)
- Tretinoin inhibits the reaction [sodium arsenite results in increased expression of HSF1 protein] (PMID 30309986)
- [Tretinoin co-treated with Tamoxifen] results in decreased expression of HSP27 protein (PMID 17098229)
- [sodium arsenite co-treated with Tretinoin] results in increased expression of HSP90AB4P protein (PMID 39571964)
- [sodium arsenite co-treated with Tretinoin] results in increased expression of HSPA1B protein (PMID 39571964)
- MGAT5 protein inhibits the reaction [Tretinoin results in increased expression of HSPA5 protein] (PMID 17031849)
- [sodium arsenite co-treated with Tretinoin] results in increased expression of HSPB1 protein (PMID 39571964)
- [sodium arsenite co-treated with Tretinoin] results in increased expression of HSPH1 protein (PMID 39571964)
- [sodium arsenite co-treated with Tretinoin] results in decreased expression of HUWE1 protein (PMID 39571964)
- [sodium arsenite co-treated with Tretinoin] results in increased expression of HYPK protein (PMID 39571964)
- AG 1879 promotes the reaction [Arsenic Trioxide promotes the reaction [Tretinoin results in increased expression of ICAM1 protein]] (PMID 24953245)
- Arsenic Trioxide promotes the reaction [Tretinoin results in increased expression of ICAM1 protein] (PMID 24953245)
- Dexamethasone inhibits the reaction [Tretinoin results in increased expression of ICAM1 protein] (PMID 18055984)
- ICAM1 protein promotes the reaction [Tretinoin results in increased expression of ITGAM protein] (PMID 18055984)
- [Tretinoin co-treated with Arsenic Trioxide] results in increased expression of ICAM1 mRNA (PMID 15894607)
- Tretinoin promotes the reaction [AG 1879 results in increased expression of ICAM1 protein] (PMID 23864846)
- Thiophenes analog promotes the reaction [Tretinoin results in increased expression of ICAM3 mRNA] (PMID 16140955)
- Dactinomycin inhibits the reaction [Tretinoin results in increased expression of ID1 mRNA] (PMID 16494909)
- [Tretinoin co-treated with Arsenic Trioxide] results in increased expression of ID2 mRNA (PMID 15894607)
- IDH1 protein affects the reaction [Tretinoin results in increased expression of ITGAM protein] (PMID 26951332)
- IDH1 protein affects the susceptibility to Tretinoin (PMID 26951332)
- [IDH1 protein affects the susceptibility to Tretinoin] which affects the cleavage of PARP1 protein (PMID 26951332)
- [IDH1 protein affects the susceptibility to Tretinoin] which affects the expression of ITGAM protein (PMID 26951332)
- Tretinoin inhibits the reaction [Cisplatin results in increased expression of IER3 mRNA] (PMID 21532991)
- [Tretinoin co-treated with Arsenic Trioxide] results in increased expression of IFI16 mRNA (PMID 15894607)
- [Tretinoin co-treated with Arsenic Trioxide] results in increased expression of IFI6 mRNA (PMID 15894607)
- 2-bromopalmitate promotes the reaction [Tretinoin results in increased expression of IFIT3 mRNA] (PMID 30076181)
- Thiophenes analog promotes the reaction [Tretinoin results in increased expression of IFIT3 mRNA] (PMID 16140954)
- [Tretinoin co-treated with Arsenic Trioxide] results in increased expression of IFIT3 mRNA (PMID 15894607)
- [Tretinoin co-treated with Butyrates] results in increased expression of IFIT3 mRNA (PMID 12130515)
- [Tretinoin co-treated with hexamethylene bisacetamide] results in increased expression of IFIT3 mRNA (PMID 12130515)
- Thiophenes analog promotes the reaction [Tretinoin results in increased expression of IFITM1 mRNA] (PMID 16140955)
- [IFNB1 protein co-treated with Tretinoin] results in increased abundance of Reactive Oxygen Species (PMID 16826196)
- [IFNB1 protein co-treated with Tretinoin] results in increased cleavage of PARP1 protein (PMID 16826196)
- [IFNB1 protein co-treated with Tretinoin] results in increased cleavage of SPTAN1 protein (PMID 16826196)
- [IFNB1 protein co-treated with Tretinoin] results in increased expression of NDUFA13 mRNA (PMID 16826196)
- [IFNB1 protein co-treated with Tretinoin] results in increased expression of NDUFA13 protein (PMID 16826196)
- [IFNB1 protein co-treated with Tretinoin] results in increased expression of NDUFA9 protein (PMID 16826196)
- [IFNB1 protein co-treated with Tretinoin] results in increased expression of NDUFB6 protein (PMID 16826196)
- [IFNB1 protein co-treated with Tretinoin] results in increased expression of NDUFS3 mRNA (PMID 16826196)
- [IFNB1 protein co-treated with Tretinoin] results in increased expression of NDUFS3 protein (PMID 16826196)
- [IFNB1 protein co-treated with Tretinoin] results in increased expression of NDUFS5 protein (PMID 16826196)
- [IFNB1 protein co-treated with Tretinoin] results in increased expression of UQCRFS1 protein (PMID 16826196)
- NDUFA13 protein results in increased susceptibility to [Tretinoin co-treated with IFNB1 protein] (PMID 16826196)
- NDUFS3 protein results in increased susceptibility to [Tretinoin co-treated with IFNB1 protein] (PMID 16826196)
- Dactinomycin inhibits the reaction [Tretinoin promotes the reaction [IFNG protein results in increased expression of IRF1 protein]] (PMID 16085646)
- IFNG protein inhibits the reaction [Tretinoin results in increased expression of MUC4 mRNA] (PMID 16007204)
- IFNG protein inhibits the reaction [Tretinoin results in increased expression of MUC4 protein] (PMID 16007204)
- IFNG protein inhibits the reaction [Tretinoin results in increased expression of TGFB2 mRNA] (PMID 16007204)
- IFNG protein promotes the reaction [Tretinoin results in increased expression of IRF1 protein] (PMID 16636311)
- IFNG protein promotes the reaction [Tretinoin results in increased expression of RARA mRNA] (PMID 16007204)
- IFNG protein promotes the reaction [Tretinoin results in increased expression of RARG mRNA] (PMID 16007204)
- RARA protein affects the reaction [Tretinoin results in decreased secretion of IFNG protein] (PMID 16872382)
- Ro 41-5253 inhibits the reaction [IFNG protein promotes the reaction [Tretinoin results in increased expression of MUC4 protein]] (PMID 16007204)
- Ro 41-5253 inhibits the reaction [Tretinoin results in decreased secretion of IFNG protein] (PMID 16872382)
- [Tretinoin co-treated with IFNG protein] results in increased expression of PTEN protein (PMID 17960384)
- Tretinoin inhibits the reaction [IFNG protein results in increased expression of STAT1 protein] (PMID 16007204)
- Tretinoin inhibits the reaction [IFNG protein results in increased phosphorylation of STAT1 protein] (PMID 16636311)
- Tretinoin promotes the reaction [IFNG protein promotes the reaction [IRF1 protein results in increased expression of TNFSF10 mRNA]] (PMID 16085646)
- Tretinoin promotes the reaction [IFNG protein results in increased expression of and results in increased localization of and results in increased activity of IRF1 protein] (PMID 16085646)
- Tretinoin promotes the reaction [IFNG protein results in increased expression of TNFSF10 mRNA] (PMID 16085646)
- Tretinoin promotes the reaction [IFNG protein results in increased phosphorylation of and results in increased activity of STAT1 protein] (PMID 16085646)
- [Tretinoin co-treated with Arsenic Trioxide] results in decreased expression of IFT172 mRNA (PMID 15894607)
- Tretinoin inhibits the reaction [IGF1 protein results in increased phosphorylation of RB1 protein] (PMID 16565789)
- Tretinoin promotes the reaction [IGF2R binds to and results in increased secretion of IGF2 protein modified form] (PMID 16680587)
- [Tretinoin co-treated with Arsenic Trioxide] results in decreased expression of IGFBP4 mRNA (PMID 15894607)
- [Tretinoin co-treated with Ascorbic Acid] results in decreased expression of IGFBP5 mRNA (PMID 16443354)
- [4-(5-benzo(1,3)dioxol-5-yl-4-pyridin-2-yl-1H-imidazol-2-yl)benzamide co-treated with Tretinoin] inhibits the reaction [Chir 99021 results in increased expression of IHH mRNA] (PMID 31711903)
- 4-(4-fluorophenyl)-2-(4-hydroxyphenyl)-5-(4-pyridyl)imidazole inhibits the reaction [Tretinoin promotes the reaction [CPG-oligonucleotide results in increased secretion of IL10 protein]] (PMID 17209053)
- RARA protein affects the reaction [Tretinoin results in increased secretion of IL10 protein] (PMID 16872382)
- Ro 41-5253 inhibits the reaction [Tretinoin results in increased secretion of IL10 protein] (PMID 16872382)
- Tretinoin promotes the reaction [CPG-oligonucleotide results in increased secretion of IL10 protein] (PMID 17209053)
- Tretinoin promotes the reaction [Lipopolysaccharides results in increased expression of IL10 mRNA] (PMID 17253143)
- Tretinoin promotes the reaction [Lipopolysaccharides results in increased expression of IL10 protein] (PMID 17253143)
- RARA protein affects the reaction [Tretinoin results in decreased secretion of [IL12A protein binds to IL12B protein]] (PMID 16872382)
- Ro 41-5253 inhibits the reaction [Tretinoin results in decreased secretion of [IL12A protein binds to IL12B protein]] (PMID 16872382)
- Tretinoin results in decreased expression of [IL12A protein binds to IL12B protein] (PMID 17118196)
- Tretinoin inhibits the reaction [Lipopolysaccharides results in increased expression of IL12B mRNA] (PMID 17253143)
- [IL6 protein co-treated with IL1A protein co-treated with TNF protein co-treated with lipopolysaccharide, Escherichia coli O111 B4] results in increased susceptibility to Tretinoin (PMID 19362101)
- Tretinoin inhibits the reaction [IL1A protein results in increased expression of IVL mRNA] (PMID 17214633)
- Tretinoin inhibits the reaction [IL1A protein results in increased expression of S100A8 mRNA] (PMID 17214633)
- Tretinoin inhibits the reaction [IL1A protein results in increased expression of S100A9 mRNA] (PMID 17214633)
- Arsenic Trioxide promotes the reaction [Tretinoin results in increased expression of IL1B mRNA] (PMID 26892147)
- Arsenic Trioxide promotes the reaction [Tretinoin results in increased secretion of IL1B protein] (PMID 26892147)
- Tretinoin results in increased expression of and results in increased secretion of IL1B protein (PMID 16804330)
- IL2 protein results in decreased activity of Tretinoin (PMID 11171635)
- Tretinoin promotes the reaction [Tetradecanoylphorbol Acetate results in increased secretion of IL2 protein] (PMID 12421932)
- Tretinoin inhibits the reaction [IL3 protein results in increased expression of IL5RA protein] (PMID 10224351)
- IL4 protein results in decreased activity of Tretinoin (PMID 11171635)
- RARA protein affects the reaction [Tretinoin results in increased secretion of IL4 protein] (PMID 16872382)
- Ro 41-5253 inhibits the reaction [Tretinoin results in increased secretion of IL4 protein] (PMID 16872382)
- IL5 protein results in decreased activity of Tretinoin (PMID 11171635)
- Tretinoin inhibits the reaction [IL5 protein results in increased expression of IL5RA protein] (PMID 10224351)
- [sodium arsenite co-treated with Tretinoin] results in increased expression of IMMT protein (PMID 39571964)
- [Arsenic Trioxide co-treated with Tretinoin] results in decreased expression of INHBA mRNA (PMID 38179723)
- Tretinoin inhibits the reaction [[[PDGFB protein binds to PDGFB protein] which co-treated with INS protein] results in increased phosphorylation of RB1 protein] (PMID 11348869)
- [Tretinoin co-treated with Arsenic Trioxide] results in decreased expression of INSIG1 mRNA (PMID 15894607)
- 2-bromopalmitate promotes the reaction [Tretinoin results in increased expression of IRF1 mRNA] (PMID 30076181)
- Dactinomycin inhibits the reaction [Tretinoin results in increased expression of IRF1 mRNA] (PMID 16636311)
- IRF1 protein promotes the reaction [Tretinoin results in increased expression of XAF1 mRNA] (PMID 16530516)
- Ro 41-5253 inhibits the reaction [Tretinoin results in increased expression of IRF1 protein] (PMID 16085646, 16636311)
- Tretinoin affects the localization of [Tretinoin results in increased expression of IRF1 protein] (PMID 16636311)
- Tretinoin promotes the reaction [Am 580 results in increased activity of IRF1 protein] (PMID 16636311)
- Tretinoin promotes the reaction [IRF1 protein binds to XAF1 promoter] (PMID 16530516)
- Tretinoin promotes the reaction [Tretinoin results in increased activity of IRF1 protein] (PMID 16636311)
- [sodium arsenite co-treated with Tretinoin] results in increased expression of IRF2BP2 protein (PMID 39571964)
- STAT1 protein affects the reaction [Tretinoin results in increased expression of IRF8 protein] (PMID 16918696)
- [sodium arsenite co-treated with Tretinoin] results in decreased expression of ITFG1 protein (PMID 39571964)
- Tretinoin promotes the reaction [Rosiglitazone results in increased expression of ITGA5 protein] (PMID 19467017)
- Thiophenes analog promotes the reaction [Tretinoin results in increased expression of ITGA6 mRNA] (PMID 16140955)
- [Tretinoin co-treated with Arsenic Trioxide] results in decreased expression of ITGA6 mRNA (PMID 15894607)
- Phenylbutyrates promotes the reaction [Tretinoin results in increased expression of ITGAL protein] (PMID 18055984)
- 2-(2-amino-3-methoxyphenyl)-4H-1-benzopyran-4-one inhibits the reaction [Tretinoin results in increased expression of ITGAM protein] (PMID 16617325)
- 2-(2-chloro-4-iodophenylamino)-N-cyclopropylmethoxy-3,4-difluorobenzamide inhibits the reaction [Tretinoin results in increased expression of ITGAM protein] (PMID 17077328)
- 2-(4-morpholinyl)-8-phenyl-4H-1-benzopyran-4-one inhibits the reaction [Tretinoin results in increased expression of ITGAM protein] (PMID 16617325, 19176369)
- 3-methyladenine inhibits the reaction [Tretinoin affects the localization of ITGAM protein] (PMID 29743969)
- 3-methyladenine inhibits the reaction [Tretinoin results in increased localization of and results in increased expression of ITGAM protein] (PMID 20574048)
- 3-phenoxybenzoic acid inhibits the reaction [Tretinoin results in increased expression of ITGAM mRNA] (PMID 29945211)
- Acetylcysteine inhibits the reaction [3-phenoxybenzoic acid inhibits the reaction [Tretinoin results in increased expression of ITGAM mRNA]] (PMID 29945211)
- Acetylcysteine inhibits the reaction [cypermethrin inhibits the reaction [Tretinoin results in increased expression of ITGAM mRNA]] (PMID 29945211)
- acetylleucyl-leucyl-norleucinal promotes the reaction [Tretinoin results in increased expression of ITGAM protein] (PMID 20945414)
- AG 1879 promotes the reaction [[Arsenic Trioxide co-treated with Tretinoin] results in increased expression of ITGAM protein] (PMID 24953245)
- anacardic acid inhibits the reaction [Tretinoin results in increased expression of ITGAM] (PMID 24819975)
- [Arsenic Trioxide co-treated with Tretinoin] results in increased expression of ITGAM protein (PMID 24953245)
- Arsenic Trioxide promotes the reaction [Tretinoin results in increased expression of ITGAM protein] (PMID 20615082)
- [Auranofin co-treated with Tretinoin] results in increased expression of ITGAM protein (PMID 15159275)
- bafilomycin A inhibits the reaction [Tretinoin results in increased localization of and results in increased expression of ITGAM protein] (PMID 20574048)
- benzyloxycarbonylleucyl-leucyl-leucine aldehyde promotes the reaction [Tretinoin results in increased expression of ITGAM protein] (PMID 20945414)
- [benzyloxycarbonyl-valyl-alanyl-aspartic acid analog co-treated with 3-methyladenine] inhibits the reaction [Tretinoin affects the localization of ITGAM protein] (PMID 29743969)
- [benzyloxycarbonyl-valyl-alanyl-aspartic acid analog co-treated with Chloroquine] inhibits the reaction [Tretinoin affects the localization of ITGAM protein] (PMID 29743969)
- caffeic acid phenethyl ester promotes the reaction [Tretinoin results in increased expression of ITGAM protein] (PMID 16766008)
- Chloroquine inhibits the reaction [Tretinoin affects the localization of ITGAM protein] (PMID 29743969)
- cypermethrin inhibits the reaction [Tretinoin results in increased expression of ITGAM mRNA] (PMID 29945211)
- Dexamethasone promotes the reaction [Tretinoin results in increased expression of ITGAM protein] (PMID 7909661)
- Everolimus promotes the reaction [Tretinoin results in increased expression of ITGAM protein] (PMID 29743969)
- ginkgolic acid inhibits the reaction [Tretinoin results in increased expression of ITGAM] (PMID 24819975)
- KAT2B protein promotes the reaction [Tretinoin results in increased expression of ITGAM mRNA] (PMID 28053092)
- KAT2B protein promotes the reaction [Tretinoin results in increased expression of ITGAM protein] (PMID 28053092)
- lactacystin promotes the reaction [Tretinoin results in increased expression of ITGAM protein] (PMID 20945414)
- LAT2 protein inhibits the reaction [Tretinoin results in increased expression of ITGAM protein] (PMID 32587277)
- Lithium Chloride promotes the reaction [Tretinoin results in increased expression of ITGAM protein] (PMID 29743969)
- PTK2 protein inhibits the reaction [Tretinoin results in increased expression of ITGAM protein] (PMID 16226872)
- [RARA protein results in increased susceptibility to Tretinoin] which results in increased expression of ITGAM (PMID 24819975)
- salvin promotes the reaction [Tretinoin results in increased expression of ITGAM protein] (PMID 11504768)
- Sirolimus promotes the reaction [Tretinoin results in increased localization of and results in increased expression of ITGAM protein] (PMID 20574048)
- TGFB1 protein promotes the reaction [Tretinoin results in increased expression of ITGAM protein] (PMID 16242776)
- [Tretinoin co-treated with Arsenic Trioxide] results in increased expression of ITGAM mRNA (PMID 16468075)
- [Tretinoin co-treated with Dimethyl Sulfoxide] results in increased expression of ITGAM protein (PMID 26330309)
- Tretinoin promotes the reaction [Curcumin results in increased expression of ITGAM] (PMID 9112257)
- Tretinoin results in increased expression of and affects the localization of ITGAM protein (PMID 29743969)
- Tretinoin results in increased localization of and results in increased expression of ITGAM protein (PMID 20574048)
- [sodium arsenite co-treated with Tretinoin] results in increased expression of ITGAV protein (PMID 39571964)
- Tretinoin results in increased cleavage of [ITGAV protein binds to ITGB1 protein] (PMID 11369141)
- Tretinoin results in increased expression of [ITGAV protein binds to ITGB1 protein] (PMID 11718225)
- LAT2 protein inhibits the reaction [Tretinoin results in increased expression of ITGAX protein] (PMID 32587277)
- [Tretinoin co-treated with Arsenic Trioxide] results in decreased expression of ITM2A mRNA (PMID 15894607)
- [sodium arsenite co-treated with Tretinoin] results in decreased expression of ITPA protein (PMID 39571964)
- [Tretinoin co-treated with Phenylbutyrates co-treated with 1-hydroxy-2-oxo-3,3-bis(2-aminoethyl)-1-triazene] results in increased expression of JAG1 protein (PMID 23284745)
- [Alitretinoin co-treated with Tretinoin co-treated with Calcitriol] results in increased expression of JUN protein (PMID 8950452)
- Arsenic Trioxide promotes the reaction [Tretinoin results in decreased expression of JUN protein] (PMID 30093655)
- endothall inhibits the reaction [Tretinoin results in decreased phosphorylation of JUN protein] (PMID 16052510)
- Okadaic Acid inhibits the reaction [Tretinoin results in decreased phosphorylation of JUN protein] (PMID 16052510)
- pyrazolanthrone inhibits the reaction [Tretinoin results in increased phosphorylation of JUN protein] (PMID 30709899)
- Tretinoin inhibits the reaction [TNF protein results in increased phosphorylation of JUN protein] (PMID 19812349)
- Tretinoin promotes the reaction [Arsenic Trioxide results in decreased expression of JUN protein] (PMID 30093655)
- Tretinoin promotes the reaction [Docetaxel results in increased phosphorylation of JUN protein] (PMID 14724571)
- [sodium arsenite co-treated with Tretinoin] results in increased expression of JUP protein (PMID 39571964)
- Tretinoin inhibits the reaction [[KAT2B protein binds to MAPK3 promoter] which affects the expression of MAPK3 mRNA] (PMID 16050810)
- [Tretinoin co-treated with Arsenic Trioxide] results in decreased expression of KBTBD11 mRNA (PMID 15894607)
- [Tretinoin co-treated with Ascorbic Acid] results in increased expression of KCNB1 mRNA (PMID 16443354)
- [Tretinoin co-treated with Phenylbutyrates co-treated with 1-hydroxy-2-oxo-3,3-bis(2-aminoethyl)-1-triazene] results in increased expression of KDR protein (PMID 23284745)
- [Tretinoin co-treated with Arsenic Trioxide] results in increased expression of KEAP1 mRNA (PMID 15894607)
- [sodium arsenite co-treated with Tretinoin] results in decreased expression of KIF2A protein (PMID 39571964)
- [Tretinoin co-treated with Phenylbutyrates co-treated with 1-hydroxy-2-oxo-3,3-bis(2-aminoethyl)-1-triazene] results in increased expression of KIT protein (PMID 23284745)
- [Arsenic Trioxide co-treated with Tretinoin] results in decreased expression of KLF4 protein (PMID 30093655)
- [Tretinoin co-treated with Arsenic Trioxide] results in increased expression of KLF9 mRNA (PMID 15894607)
- Thiophenes analog promotes the reaction [Tretinoin results in increased expression of LAMP2 mRNA] (PMID 16140955)
- [sodium arsenite co-treated with Tretinoin] results in increased expression of LAMTOR1 protein (PMID 39571964)
